chaetocin
Rattus norvegicus, Comparative Toxicogenomics Database, MeSH C002511

Interactions in context:
- chaetocin affects the reaction [Dronabinol affects the expression of BDNF mRNA] (PMID 29022873, 29481316)
- chaetocin inhibits the reaction [Dronabinol results in decreased expression of CNR1 mRNA] (PMID 29022873, 29481316)
- chaetocin inhibits the reaction [Dronabinol results in decreased expression of CREB1 mRNA] (PMID 29481316)
- chaetocin inhibits the reaction [Dronabinol results in decreased expression of CREBBP mRNA] (PMID 29022873, 29481316)
- chaetocin affects the reaction [Dronabinol affects the expression of DLG4 mRNA] (PMID 29022873, 29481316)
- chaetocin affects the reaction [Dronabinol affects the expression of GABBR1 mRNA] (PMID 29481316)
- [chaetocin co-treated with Dronabinol] results in increased expression of GABBR1 mRNA (PMID 29022873)
- chaetocin inhibits the reaction [Dronabinol results in decreased expression of GABRA2 mRNA] (PMID 29022873, 29481316)
- chaetocin affects the reaction [Dronabinol affects the expression of GAD1 mRNA] (PMID 29022873, 29481316)
- chaetocin affects the reaction [Dronabinol affects the expression of GRIA1 mRNA] (PMID 29022873, 29481316)
- chaetocin inhibits the reaction [Dronabinol results in decreased expression of GRIN2A mRNA] (PMID 29022873, 29481316)
- chaetocin inhibits the reaction [Dronabinol results in decreased expression of GRIN2B mRNA] (PMID 29022873, 29481316)
- chaetocin affects the reaction [Dronabinol affects the expression of GRM2 mRNA] (PMID 29022873, 29481316)
- chaetocin affects the reaction [Dronabinol affects the expression of GRM3 mRNA] (PMID 29022873, 29481316)
- chaetocin inhibits the reaction [Dronabinol results in decreased expression of GRM5 mRNA] (PMID 29022873, 29481316)
- chaetocin inhibits the reaction [Dronabinol results in decreased expression of HOMER1 mRNA] (PMID 29481316)
- chaetocin inhibits the reaction [Dronabinol results in decreased expression of MGLL mRNA] (PMID 29022873, 29481316)
- chaetocin inhibits the reaction [Dronabinol results in decreased expression of NOS1 mRNA] (PMID 29022873, 29481316)
- chaetocin inhibits the reaction [Dronabinol results in decreased expression of PRKACA mRNA] (PMID 29022873, 29481316)
- chaetocin inhibits the reaction [Dronabinol results in decreased expression of RELN mRNA] (PMID 29022873, 29481316)

Effects on cell and tissue processes:
- chaetocin inhibits the reaction [Dronabinol results in increased histone H3-K9 trimethylation], in Prefrontal Cortex (PMID 29022873, 29481316)
- chaetocin inhibits the reaction [Dronabinol results in decreased response to environmental enrichment] (PMID 29022873, 29481316)
- chaetocin inhibits the reaction [Dronabinol results in decreased social behavior] (PMID 29022873)
